# Rex regulon

Organism: Desulfovibrio salexigens DSM 2638
Source: RegPrecise 3
Regulator type: Transcription factor
Regulation mode: repressor
Size: 37 genes in 12 operons
Method: comparative genomics reconstruction; positions are relative to the first gene's start codon

Regulated operons:
Operon atpI1-atpI2-atpB-atpE
  Site: CTTGTGAAGGTTTGCGCAAA at -74 (score 4.1)
  atpI1 (Desal_3727): ATP synthase protein I
  atpI2 (Desal_3726): ATP synthase protein I2
  atpB (Desal_3725): ATP synthase A chain (EC 3.6.3.14)
  atpE (Desal_3724): ATP synthase C chain (EC 3.6.3.14)
Operon sat
  Site: CTTGACATTTCTTTCACAAA at -242 (score 4.6)
  sat (Desal_0228): Sulfate adenylyltransferase, dissimilatory-type (EC 2.7.7.4)
Operon qrcA-qrcB-qrcC-qrcD
  Site: TTTGTGAAAAGTTTCATATT at -112 (score 4.8)
  qrcA (Desal_1042): cytochrome c class III family protein
  qrcB (Desal_1043): molybdopterin oxidoreductase, molybdopterin-binding subunit, putative
  qrcC (Desal_1044): molybdopterin oxidoreductase, iron-sulfur cluster-binding subunit, putative
  qrcD (Desal_1045): molybdopterin oxidoreductase, transmembrane subunit, putative
Operon ppaC
  Site: ATTGTGATAGAAGACACAAG at -57 (score 4.5)
  ppaC (Desal_2248): Manganese-dependent inorganic pyrophosphatase (EC 3.6.1.1)
Operon Desal_2447
  Sites: TTTGTGCAAAAATTACCAAA at -275 (score 4.7); TGTGTGAAAATTTTCCCAAT at -144 (score 4.7)
  Desal_2447: cytochrome c class III
Operon Desal_2181
  Site: CTTGGGAATTAAAGCACAAA at -173 (score 5)
  Desal_2181: Sulfate transporter family protein
Operon hysB-hysA
  Site: TTCGTGAAAATGTGCACAGG at 21 (score 4.7)
  hysB (Desal_2050): periplasmic [NiFeSe] hydrogenase, small subunit
  hysA (Desal_2049): periplasmic [NiFeSe] hydrogenase, large subunit, selenocysteine-containing
Operon adk
  Site: TTTGTGAAATTTGTTACTAA at -39 (score 5.1)
  adk (Desal_1973): Adenylate kinase (EC 2.7.4.3)
Operon apsB-apsA-qmoA-qmoB-qmoC-Desal_0234
  Site: CTTGTTCTAAATTTCACTTT at -146 (score 4.7)
  apsB (Desal_0229): Adenylylsulfate reductase beta-subunit (EC 1.8.99.2)
  apsA (Desal_0230): Adenylylsulfate reductase alpha-subunit (EC 1.8.99.2)
  qmoA (Desal_0231): quinone-interacting membrane-bound oxidoreductase complex subunit A
  qmoB (Desal_0232): quinone-interacting membrane-bound oxidoreductase complex subunit B
  qmoC (Desal_0233): quinone-interacting membrane-bound oxidoreductase complex subunit C
  Desal_0234: hypothetical protein
Operon dsrA-dsrB-dsrD
  Site: GTTGTGTTTTTTTTCACTTA at -177 (score 4.2)
  dsrA (Desal_0787): Sulfite reductase alpha subunit (EC 1.8.99.1)
  dsrB (Desal_0788): Sulfite reductase beta subunit (EC 1.8.99.1)
  dsrD (Desal_0789): Dissimilatory sulfite reductase D
Operon atpF1-atpF2-atpH-atpA-atpG-atpD-atpC
  Sites: TTAGTTAAAAAAATAACAAG at -150 (score 4.5); TTTGGACAAAAATTCACAAC at -36 (score 4.8)
  atpF1 (Desal_3459): ATP synthase B' chain (EC 3.6.3.14)
  atpF2 (Desal_3458): ATP synthase F0, B subunit
  atpH (Desal_3457): ATP synthase delta chain (EC 3.6.3.14)
  atpA (Desal_3456): ATP synthase alpha chain (EC 3.6.3.14)
  atpG (Desal_3455): ATP synthase gamma chain (EC 3.6.3.14)
  atpD (Desal_3454): ATP synthase beta chain (EC 3.6.3.14)
  atpC (Desal_3453): ATP synthase epsilon chain (EC 3.6.3.14)
Operon Desal_0187-dsrM-dsrK-dsrJ-dsrO-dsrP
  Site: AGTGTGACAGAATTCACATT at -118 (score 3.9)
  Desal_0187: hypothetical protein
  dsrM (Desal_0186): Sulfite reduction-associated complex DsrMKJOP protein DsrM (= HmeC)
  dsrK (Desal_0185): Sulfite reduction-associated complex DsrMKJOP protein DsrK (=HmeD)
  dsrJ (Desal_0184): Sulfite reduction-associated complex DsrMKJOP multiheme protein DsrJ (=HmeF)
  dsrO (Desal_0183): Sulfite reduction-associated complex DsrMKJOP iron-sulfur protein DsrO (=HmeA)
  dsrP (Desal_0182): Sulfite reduction-associated complex DsrMKJOP protein DsrP (= HmeB)

Biological process: Energy metabolism
Effector: NADH
Regulator family: Rex
Regulator locus tag: Desal_3723
Regulog: Rex - Desulfovibrionales
